Left side:
- CMP-N-acetyl-9-O-acetyl-beta-neuraminate [CMP-N-β-acetyl-9-O-acetylneuraminate(2−)]: CHEBI:229947; formula C22H31N4O17P, charge -2; SMILES CC(=O)N[C@H]1[C@H]([C@H](O)[C@H](O)COC(C)=O)O[C@](OP(=O)([O-])OC[C@H]2O[C@@H](n3ccc(N)nc3=O)[C@H](O)[C@@H]2O)(C(=O)[O-])C[C@@H]1O
- a ganglioside GM1 (d18:1(4E)) [α-N-acetylneuraminosyl-(2→3)-[β-D-galactosyl-(1→3)-N-acetyl-β-D-galactosaminyl-(1→4)]-β-D-galactosyl-(1→4)-β-D-glucosyl-(1↔1')--N-acylsphingosine(1−)]: CHEBI:77709; formula C56H95N3O31R, charge -1; SMILES *C(=O)N[C@@H](CO[C@@H]1O[C@H](CO)[C@@H](O[C@@H]2O[C@H](CO)[C@H](O[C@@H]3O[C@H](CO)[C@H](O)[C@H](O[C@@H]4O[C@H](CO)[C@H](O)[C@H](O)[C@H]4O)[C@H]3NC(C)=O)[C@H](O[C@]3(C(=O)[O-])C[C@H](O)[C@@H](NC(C)=O)[C@H]([C@H](O)[C@H](O)CO)O3)[C@H]2O)[C@H](O)[C@H]1O)[C@H](O)/C=C/CCCCCCCCCCCCC
Right side:
- a ganglioside Ac-O-9-GD1a (d18:1(4E)) [α-N-acetyl-9-O-acetylneuraminosyl-(2→3)-β-D-galactosyl-(1→3)-N-acetyl-β-D-galactosaminyl-(1→4)-[N-acetyl-α-neuraminosyl-(2→3)]-β-D-galactosyl-(1→4)-β-D-glucosyl-(1↔1')-ceramide(d18:1(4E))(2−)]: CHEBI:142212; formula C69H113N4O40R, charge -2; SMILES *C(=O)N[C@@H](CO[C@@H]1O[C@H](CO)[C@@H](O[C@@H]2O[C@H](CO)[C@H](O[C@@H]3O[C@H](CO)[C@H](O)[C@H](O[C@@H]4O[C@H](CO)[C@H](O)[C@H](O[C@]5(C(=O)[O-])C[C@H](O)[C@@H](NC(C)=O)[C@H]([C@H](O)[C@H](O)COC(C)=O)O5)[C@H]4O)[C@H]3NC(C)=O)[C@H](O[C@]3(C(=O)[O-])C[C@H](O)[C@@H](NC(C)=O)[C@H]([C@H](O)[C@H](O)CO)O3)[C@H]2O)[C@H](O)[C@H]1O)[C@H](O)/C=C/CCCCCCCCCCCCC
- CMP [cytidine 5'-monophosphate(2−)]: CHEBI:60377; formula C9H12N3O8P, charge -2; SMILES Nc1ccn([C@@H]2O[C@H](COP(=O)([O-])[O-])[C@@H](O)[C@H]2O)c(=O)n1
- H(+) [hydron]: CHEBI:15378; formula H, charge 1; SMILES [H+]
Reaction SMILES (left to right): [H][C@@]1([C@H](O)[C@H](O)COC(C)=O)O[C@](OP(=O)([O-])OC[C@H]2O[C@@H](N3C=CC(N)=NC3=O)[C@H](O)[C@@H]2O)(C(=O)[O-])C[C@H](O)[C@H]1NC(C)=O.*C(=O)N[C@@H](CO[C@@H]1O[C@H](CO)[C@@H](O[C@@H]2O[C@H](CO)[C@H](O[C@@H]3O[C@H](CO)[C@H](O)[C@H](O[C@@H]4O[C@H](CO)[C@H](O)[C@H](O)[C@H]4O)[C@H]3NC(C)=O)[C@H](O[C@]3(C(=O)[O-])C[C@H](O)[C@@H](NC(C)=O)[C@]([H])([C@H](O)[C@H](O)CO)O3)[C@H]2O)[C@H](O)[C@H]1O)[C@H](O)/C=C/CCCCCCCCCCCCC>>*C(=O)N[C@@H](CO[C@@H]1O[C@H](CO)[C@@H](O[C@@H]2O[C@H](CO)[C@H](O[C@@H]3O[C@H](CO)[C@H](O)[C@H](O[C@@H]4O[C@H](CO)[C@H](O)[C@H](O[C@]5(C(=O)[O-])C[C@H](O)[C@@H](NC(C)=O)[C@]([H])([C@H](O)[C@H](O)COC(C)=O)O5)[C@H]4O)[C@H]3NC(C)=O)[C@H](O[C@]3(C(=O)[O-])C[C@H](O)[C@@H](NC(C)=O)[C@]([H])([C@H](O)[C@H](O)CO)O3)[C@H]2O)[C@H](O)[C@H]1O)[C@H](O)/C=C/CCCCCCCCCCCCC.NC1=NC(=O)N([C@@H]2O[C@H](COP(=O)([O-])[O-])[C@@H](O)[C@H]2O)C=C1.[H+]
Status: preliminary, chemically balanced.

These participants make up RHEA:82135: CMP-N-acetyl-9-O-acetyl-beta-neuraminate + a ganglioside GM1 (d18:1(4E)) = a ganglioside Ac-O-9-GD1a (d18:1(4E)) + CMP + H(+)
Comment: ST3GAL1 (Q11201), ST3GAL2 (Q16842) and ST3GAL4 (Q11206) are sialyltransferases that add a sialyl residue to GM1 and produce GD1a, they could also use acetylated sialyl residue as substrate and produce the acetylated GD1a.
Specific form of: CMP-N-acetyl-9-O-acetyl-beta-neuraminate + a ganglioside GM1 = a ganglioside Ac-O-9-GD1a + CMP + H(+) (RHEA:82139)
